TagR regulon
Streptococcus mutans UA159, RegPrecise 3

Biological process: Tagatose utilization
Effector: Tagatose-6-phosphate
Regulator family: RpiR
Regulator locus tag: SMU.112c
Regulog: TagR - Streptococcaceae
Regulator type: Transcription factor
Regulation mode: repressor
Size: 5 genes in 2 operons
Method: comparative genomics reconstruction; positions are relative to the first gene's start codon

Regulated operons:
- tagK-tagB-tagA-tagD. Site: AGAAAAATTTTTCT at -115 (score 6.5). Genes: tagK (SMU.113): Tagatose-6-phosphate kinase (EC 2.7.1.144); tagB (SMU.114): Tagatose specific PTS EIIBC component (EC 2.7.1.69); tagA (SMU.115): Tagatose specific PTS EIIA component (EC 2.7.1.69); tagD (SMU.116): Tagatose 1,6-diphosphate aldolase (EC 4.1.2.40).
- tagR. Site: AGAAAAATTTTTCT at -27 (score 6.5). Genes: tagR (SMU.112c): Tagatose utilization transcriptional regulator TagR, RpiR family.
